neuraminidase 1
Class: enzyme
Family: Hydrolases & Lipases
Genes: human NEU1

Ligands:
- compound 22 [PMID: 30457869] (inhibitor, inhibition; pIC50 4.8; human; PMID 30457869)